Pathway figure: Targeting Growth Factor Signaling Pathways in Pancreatic Cancer: Towards Inhibiting Chemoresistance
Paper: Targeting Growth Factor Signaling Pathways in Pancreatic Cancer: Towards Inhibiting Chemoresistance. Ntombikayise Xelwa, et al. Front Oncol. 2021;11:683788. PMC8236623, F1
Possible Homo sapiens genes, matched automatically to the figure's text: BAS, EGF, EGFR, MTOR

Caption: Examples of inhibition of the VEGFR and EGFR signaling pathways. (A) Inhibition of VEGFR signal transduction by sunitinib. After the entry of sunitinib into the cytoplasm, it competitively binds at the ATP site of VEGFR, consequently inhibiting the activation of the pathway. (B) Mechanism of action of Tyrosine kinase inhibitor, erlotinib. Erlotinib is a small molecule that acts as an ATP analogue and inhibits EGF signaling by binding to receptor tyrosine kinases (RTKs), and inhibits the activation of downstream signaling pathways.
